Pathogen Virulence Impedes Mutualist-Mediated Enhancement of Host Juvenile Growth via Inhibition of Protein Digestion
Pathogen Virulence Impedes Mutualist-Mediated Enhancement of Host Juvenile Growth via Inhibition of Protein Digestion. Berra Erkosar, et al. Cell Host Microbe. 2015 Oct 14;18(4):445-455. PMC4617634, F7

Ecc15 Virulence Antagonizes L. plantarum-Mediated Enhancement of Host Protein Digestion Capacities Impeding Drosophila Juvenile Growth PromotionUpon undernutrition, the Drosophila’s mutualist L. plantarum promotes host proteases expression in enterocytes partly through the PGRP-LE/Imd/Relish signaling cascade. The resulting enhanced protease activity in the midgut increases the digestion and uptake of dietary proteins into dipeptides and AAs. AAs accumulation is sensed in endocrine tissues by the TOR kinase pathway and promotes increases production of dILPs and Ecdysone, which together drive systemic growth. Upon infection by the foodborne pathogen Ecc15, L. plantarum-mediated systemic growth promotion is attenuated. Ecc15 virulence causes a transcriptional switch whereby immune genes expression is promoted in enterocytes while intestinal proteases expression is silenced.

Automatic matches of the figure's words to Drosophila melanogaster gene names (unchecked): Low, PGRP-LE, Rel, imd, Jon66Cii, Jon66Ci, Jon44E, Jon99Ci, CG18179, Jon65Ai, CG18180, tor, mTor
